# H2O (part 7 of 15)
KEGG compound C00001

## Reactions
- 5-Hydroxyisourate + H2O <=> 5-Hydroxy-2-oxo-4-ureido-2,5-dihydro-1H-imidazole-5-carboxylate (R06601, EC 3.5.2.17)
- Daidzein + [Reduced NADPH---hemoprotein reductase] + Oxygen <=> 2'-Hydroxydaidzein + [Oxidized NADPH---hemoprotein reductase] + H2O (R06606, EC 1.14.14.90)
- Genistein + [Reduced NADPH---hemoprotein reductase] + Oxygen <=> 2'-Hydroxygenistein + [Oxidized NADPH---hemoprotein reductase] + H2O (R06607, EC 1.14.14.90)
- cis-3,4-Leucopelargonidin + NADPH + H+ <=> Afzelechin + NADP+ + H2O (R06615, EC 1.17.1.3)
- NADPH + 2-Hydroxycyclohexan-1-one + H+ + Oxygen <=> NADP+ + 1-Oxa-2-oxo-3-hydroxycycloheptane + H2O (R06622, EC 1.14.13.22)
- G00144 + H2O <=> 6-(alpha-D-glucosaminyl)-1D-myo-inositol + Phosphatidate (R06623, EC 3.1.4.50)
- 4 Malonyl-CoA <=> 3,5-Dihydroxyphenylacetyl-CoA + 3 CoA + 4 CO2 + H2O (R06625, EC 2.3.1.246)
- Tetrangomycin <=> Tetrangulol + H2O (R06650)
- Urdamycinone F <=> Aquayamycin + H2O (R06665)
- 12-Deoxyaklanonic acid + Oxygen <=> Aklanonate + H2O (R06679, EC 1.13.12.-)
- Aklavinone + NADPH + H+ + Oxygen <=> epsilon-Rhodomycinone + NADP+ + H2O (R06683, EC 1.14.13.180)
- Rhodomycin D + H2O <=> 10-Carboxy-13-deoxycarminomycin + Methanol (R06685)
- 13-Deoxydaunorubicin + NADPH + H+ + Oxygen <=> 13-Dihydrodaunorubicin + NADP+ + H2O (R06688, EC 1.14.13.181)
- 13-Dihydrodaunorubicin + NADPH + H+ + Oxygen <=> Daunorubicin + NADP+ + 2 H2O (R06689, EC 1.14.13.181)
- Daunorubicin + NADPH + H+ + Oxygen <=> Doxorubicin + NADP+ + H2O (R06690, EC 1.14.13.181)
- 13-Deoxycarminomycin + NADPH + H+ + Oxygen <=> 13-Dihydrocarminomycin + NADP+ + H2O (R06691, EC 1.14.13.181)
- 13-Dihydrocarminomycin + NADPH + H+ + Oxygen <=> Carminomycin + NADP+ + 2 H2O (R06692, EC 1.14.13.181)
- 6-Deoxydihydrokalafungin + Oxygen <=> Dihydrokalafungin + H2O (R06696)
- Tetracenomycin F2 <=> Tetracenomycin F1 + H2O (R06699, EC 4.2.1.154)
- Tetracenomycin F1 + Oxygen <=> Tetracenomycin D3 + H2O (R06700, EC 1.13.12.21)
- Tetracenomycin A2 + 2 Oxygen + H2O + 2 NADPH + 2 H+ <=> Tetracenomycin C + 2 NADP+ + 2 H2O (R06704, EC 1.14.13.200)
- H2O + G00011 <=> D-Mannose + G10694 (R06722, EC 3.2.1.209)
- Cocaine + H2O <=> Ecgonine methyl ester + Benzoate (R06728, EC 3.1.1.1, 3.1.1.84)
- Ecgonine methyl ester + H2O <=> Ecgonine + Methanol (R06729, EC 3.1.1.-)
- Cadaverine + H2O + Oxygen <=> 5-Aminopentanal + Ammonia + Hydrogen peroxide (R06740, EC 1.4.3.21)
- L-Tyrosyl-[pcp] + Oxygen <=> beta-Hydroxy-L-tyrosyl-[pcp] + H2O (R06752)
- 3-Dimethylallyl-4-hydroxymandelic acid + Oxygen <=> 3-Dimethylallyl-4-hydroxybenzoate + CO2 + H2O (R06759, EC 1.13.12.23)
- 3-(3-Hydroxyphenyl)propanoic acid + Oxygen + NADH + H+ <=> 3-(2,3-Dihydroxyphenyl)propanoate + H2O + NAD+ (R06786, EC 1.14.13.127)
- trans-3-Hydroxycinnamate + Oxygen + NADH + H+ <=> trans-2,3-Dihydroxycinnamate + H2O + NAD+ (R06787, EC 1.14.13.127)
- 2-Hydroxy-6-ketononatrienedioate + H2O <=> 2-Hydroxy-2,4-pentadienoate + Fumarate (R06789, EC 3.7.1.14)
- Apigenin + 2 NADPH + 2 H+ + Oxygen <=> 2-Hydroxy-2,3-dihydrogenistein + 2 NADP+ + H2O (R06792)
- 2-Hydroxy-2,3-dihydrogenistein <=> Genistein + H2O (R06793, EC 4.2.1.105)
- 2,5-Dichloro-carboxymethylenebut-2-en-4-olide + H2O <=> 2,5-Dichloro-4-oxohex-2-enedioate (R06835, EC 3.1.1.45)
- trans-4-Carboxymethylenebut-2-en-4-olide + H2O <=> 2-Maleylacetate (R06838, EC 3.1.1.45)
- Hydroquinone + NADPH + H+ + Oxygen <=> Benzene-1,2,4-triol + NADP+ + H2O (R06851, EC 1.14.13.-)
- 4-Hydroxyaniline + H2O <=> p-Benzoquinone + Ammonia (R06852, EC 1.4.-.-)
- 2-Hydroxy-1,4-benzoquinone <=> p-Benzoquinone + H2O (R06854, EC 1.1.-.-)
- 3-Hexaprenyl-4-hydroxybenzoate + Oxygen <=> 3-Hexaprenyl-4,5-dihydroxybenzoate + H2O (R06865, EC 1.14.13.-)
- Ethanolamine phosphate + H2O <=> Ethanolamine + Orthophosphate (R06870, EC 3.1.3.75)
- Choline phosphate + H2O <=> Choline + Orthophosphate (R06871, EC 3.1.3.75)
- 1-Phosphatidyl-1D-myo-inositol 3,4-bisphosphate + H2O <=> 1-Phosphatidyl-1D-myo-inositol 4-phosphate + Orthophosphate (R06875, EC 3.1.3.64)
- Bisphenol A + NADH + H+ + Oxygen <=> 1,2-Bis(4-hydroxyphenyl)-2-propanol + NAD+ + H2O (R06883, EC 1.14.-.-)
- Bisphenol A + NADH + H+ + Oxygen <=> 2,2-Bis(4-hydroxyphenyl)-1-propanol + NAD+ + H2O (R06884, EC 1.14.13.-)
- 1,2-Bis(4-hydroxyphenyl)-2-propanol <=> 4,4'-Dihydroxy-alpha-methylstilbene + H2O (R06885, EC 4.2.1.-)
- 2,2-Bis(4-hydroxyphenyl)-1-propanol + NADH + H+ + Oxygen <=> 2,3-Bis(4-hydroxyphenyl)-1,2-propanediol + NAD+ + H2O (R06888, EC 1.14.-.-)
- 4-Ethylphenol + NADPH + H+ + Oxygen <=> 1-(4'-Hydroxyphenyl)ethanol + NADP+ + H2O (R06890, EC 1.14.13.-)
- 4'-Hydroxyacetophenone + NADPH + H+ + Oxygen <=> 4-Hydroxyphenyl acetate + NADP+ + H2O (R06892, EC 1.14.13.84)
- 4-Hydroxyphenyl acetate + H2O <=> Hydroquinone + Acetate (R06893, EC 3.1.1.2)
- UDP-N-acetyl-D-galactosamine + 2 NAD+ + H2O <=> UDP-N-acetyl-D-galactosaminuronic acid + 2 NADH + 2 H+ (R06894, EC 1.1.1.-)
- 2-Hydroxyhepta-2,4-dienedioate + H2O <=> 2,4-Dihydroxyhept-2-enedioate (R06897, EC 4.2.1.-)
- 2-Naphthoic acid + FADH2 + Oxygen <=> 1-Hydroxy-2-naphthoate + FAD + H2O (R06902)
- Naphthyl-2-methylene-succinyl-CoA + H2O <=> Naphthyl-2-hydroxymethyl-succinyl CoA (R06906, EC 4.2.1.-)
- 2-Hydroxy-3-methylbenzalpyruvate + H2O <=> 3-Methylsalicylaldehyde + Pyruvate (R06913, EC 4.2.1.-)
- 3-Methylsalicylaldehyde + NAD+ + H2O <=> 3-Methylsalicylate + NADH + H+ (R06914, EC 1.2.1.-)
- 3-Methylsalicylate + Oxygen + NADH + H+ <=> 2,3-Dihydroxytoluene + NAD+ + CO2 + H2O (R06915, EC 1.14.13.1)
- 1-Methylnaphthalene + Oxygen + NADH + H+ <=> 1-Hydroxymethylnaphthalene + NAD+ + H2O (R06916, EC 1.14.13.-)
- 1-Naphthaldehyde + NAD+ + H2O <=> 1-Naphthoic acid + NADH + H+ (R06918, EC 1.2.1.-)
- 2-Hydroxy-3-carboxybenzalpyruvate + H2O <=> 3-Formylsalicylic acid + Pyruvate (R06923, EC 4.2.1.-)
- 3-Formylsalicylic acid + Oxygen + H2O <=> 2-Hydroxyisophthalic acid + Hydrogen peroxide (R06924, EC 1.2.3.-)
- 2-Methylnaphthalene + Oxygen + NADH + H+ <=> (2-Naphthyl)methanol + NAD+ + H2O (R06926, EC 1.14.13.-)
- 2-Naphthaldehyde + NAD+ + H2O <=> 2-Naphthoic acid + NADH + H+ (R06928, EC 1.2.1.-)
- 2-Hydroxy-4-hydroxymethylbenzalpyruvate + H2O <=> 4-Hydroxymethylsalicylaldehyde + Pyruvate (R06934, EC 4.2.1.-)
- 4-Hydroxymethylsalicylaldehyde + NAD+ + H2O <=> 4-Hydroxymethylsalicylate + NADH + H+ (R06935, EC 1.2.1.-)
- 4-Hydroxymethylsalicylate + Oxygen + NADH + H+ <=> 4-Hydroxymethylcatechol + NAD+ + H2O + CO2 (R06936, EC 1.14.13.1)
- 4-Methylsalicylate + Oxygen + NADH + H+ <=> 4-Methylcatechol + NAD+ + H2O + CO2 (R06939, EC 1.14.13.1)
- N-Cyclohexylformamide + H2O <=> Cyclohexylamine + Formate (R06940, EC 3.5.1.-)
- 5-Carboxy-2-pentenoyl-CoA + H2O <=> (3S)-3-Hydroxyadipyl-CoA (R06942, EC 4.2.1.17)
- Cyclohexane + Oxygen + NADH + H+ <=> Cyclohexanol + NAD+ + H2O (R06945, EC 1.14.15.3, 1.14.13.-)
- Zeaxanthin + 2 Reduced ferredoxin + 2 H+ + Oxygen <=> Antheraxanthin + 2 Oxidized ferredoxin + H2O (R06946, EC 1.14.15.21)
- Antheraxanthin + 2 Reduced ferredoxin + 2 H+ + Oxygen <=> Violaxanthin + 2 Oxidized ferredoxin + H2O (R06947, EC 1.14.15.21)
- Abscisic aldehyde + H2O + Oxygen <=> Abscisate + Hydrogen peroxide (R06957, EC 1.2.3.14)
- 2-Chloro-4-hydroxy-6-amino-1,3,5-triazine + H2O <=> Ammelide + Hydrochloric acid (R06966, EC 3.5.4.43)
- Ammelide + H2O <=> Cyanuric acid + Ammonia (R06967, EC 3.5.4.42)
- Melamine + H2O <=> Ammeline + Ammonia (R06968, EC 3.5.4.45, 3.8.1.8)
- Ammeline + H2O <=> Ammelide + Ammonia (R06969, EC 3.5.4.45)
- Cyromazine + H2O <=> N-Cyclopropylammeline + Ammonia (R06970, EC 3.5.4.-)
- N-Cyclopropylammeline + H2O <=> N-Cyclopropylammelide + Ammonia (R06971, EC 3.5.4.-)
- N-Cyclopropylammelide + H2O <=> Cyanuric acid + Cyclopropylamine (R06972, EC 3.5.4.-)
- N(gamma)-Acetyldiaminobutyrate <=> H2O + Ectoine (R06979, EC 4.2.1.108)
- Sulfoacetaldehyde + NAD+ + H2O <=> Sulfoacetate + NADH + H+ (R06980, EC 1.2.1.73)
- Naphthalene + NADPH + Oxygen + H+ <=> (1R,2S)-Naphthalene 1,2-oxide + NADP+ + H2O (R07000, EC 1.14.14.1, 1.14.14.-)
- Naphthalene + NADPH + Oxygen + H+ <=> (1S,2R)-Naphthalene 1,2-oxide + NADP+ + H2O (R07001, EC 1.14.14.1, 1.14.14.-)
- (1R,2S)-Naphthalene 1,2-oxide + H2O <=> 1,2-Dihydronaphthalene-1,2-diol (R07013, EC 3.3.2.9)
- (1S,2R)-Naphthalene 1,2-oxide + H2O <=> 1,2-Dihydronaphthalene-1,2-diol (R07014, EC 3.3.2.9)
- 1,2-Dihydronaphthalene-1,2-diol + NADPH + Oxygen + H+ <=> 1,2-Dihydroxy-3,4-epoxy-1,2,3,4-tetrahydronaphthalene + NADP+ + H2O (R07016)
- 2-Naphthol + NADPH + Oxygen + H+ <=> Naphthalene-1,2-diol + NADP+ + H2O (R07020)
- 1-Nitronaphthalene + NADPH + Oxygen + H+ <=> 1-Nitronaphthalene-7,8-oxide + NADP+ + H2O (R07021, EC 1.14.14.1, 1.14.14.-)
- 1-Nitronaphthalene + NADPH + Oxygen + H+ <=> 1-Nitronaphthalene-5,6-oxide + NADP+ + H2O (R07022, EC 1.14.14.1, 1.14.14.-)
- 1-Nitronaphthalene-5,6-oxide + H2O <=> 1-Nitro-5,6-dihydroxy-dihydronaphthalene (R07027, EC 3.3.2.9)
- 5,6-Epoxytetraene + H2O <=> Lipoxin A4 (R07031, EC 3.3.2.-)
- 5,6-Epoxytetraene + H2O <=> Lipoxin B4 (R07032, EC 3.3.2.-)
- 2 Glutathione + 5(S)-HPETE <=> Glutathione disulfide + 5(S)-HETE + H2O (R07034, EC 1.11.1.12)
- 2 Glutathione + 15(S)-HPETE <=> Glutathione disulfide + (15S)-15-Hydroxy-5,8,11-cis-13-trans-eicosatetraenoate + H2O (R07035, EC 1.11.1.12)
- Hepoxilin A3 + H2O <=> Trioxilin A3 (R07036, EC 3.3.2.7)
- Hepoxilin B3 + H2O <=> Trioxilin B3 (R07037, EC 3.3.2.-)
- Arachidonate + [Reduced NADPH---hemoprotein reductase] + Oxygen <=> 20-HETE + [Oxidized NADPH---hemoprotein reductase] + H2O (R07041, EC 1.14.14.80)
- 15H-11,12-EETA + H2O <=> 11,12,15-THETA (R07044, EC 1.14.14.1)
- 11H-14,15-EETA + H2O <=> 11,14,15-THETA (R07045, EC 1.14.14.1)
- Arachidonate + [Reduced NADPH---hemoprotein reductase] + Oxygen <=> 19(S)-HETE + [Oxidized NADPH---hemoprotein reductase] + H2O (R07046, EC 1.14.14.1, 1.14.14.80)
- Arachidonate + Oxygen + NADPH + H+ <=> 14,15-EET + NADP+ + H2O (R07048, EC 1.14.14.1, 1.14.14.-)
- Arachidonate + Oxygen + NADPH + H+ <=> 11,12-EET + NADP+ + H2O (R07050, EC 1.14.14.1, 1.14.14.-)
- Arachidonate + Oxygen + NADPH + H+ <=> 8,9-EET + NADP+ + H2O (R07051, EC 1.14.14.1, 1.14.14.-)
- Arachidonate + Oxygen + NADPH + H+ <=> 5,6-EET + NADP+ + H2O (R07052, EC 1.14.14.1, 1.14.14.-)
- Arachidonate + Oxygen + NADPH + H+ <=> 16(R)-HETE + NADP+ + H2O (R07054, EC 1.14.14.1)
- Linoleate + Oxygen + NADPH + H+ <=> 9(10)-EpOME + NADP+ + H2O (R07055, EC 1.14.14.1, 1.14.14.-)
- Linoleate + Oxygen + NADPH + H+ <=> 12(13)-EpOME + NADP+ + H2O (R07056, EC 1.14.14.1, 1.14.14.-)
- Linoleate + 2 Reduced ferredoxin + Oxygen + 2 H+ <=> (6Z,9Z,12Z)-Octadecatrienoic acid + 2 Oxidized ferredoxin + 2 H2O (R07063, EC 1.14.19.46)
- Phosphatidylcholine + H2O <=> 1-Acyl-sn-glycero-3-phosphocholine + Linoleate (R07064, EC 3.1.1.4)
- Bromobenzene + NADPH + Oxygen + H+ <=> Bromobenzene-3,4-oxide + NADP+ + H2O (R07066, EC 1.14.14.-)
- Delta-12-Prostaglandin J2 <=> 15-Deoxy-Delta12,14-PGJ2 + H2O (R07067)
- Bromobenzene + NADPH + Oxygen + H+ <=> Bromobenzene-2,3-oxide + NADP+ + H2O (R07068, EC 1.14.14.-)
- Bromobenzene-3,4-oxide + H2O <=> Bromobenzene-3,4-dihydrodiol (R07071, EC 3.3.2.9)
- Bromobenzene-2,3-oxide + H2O <=> Bromobenzene-2,3-dihydrodiol (R07072, EC 3.3.2.9)
- 4-Bromophenol + NADPH + Oxygen + H+ <=> 4-Bromophenol-2,3-epoxide + NADP+ + H2O (R07075, EC 1.14.14.-)
- Benzo[a]pyrene + NADPH + Oxygen + H+ <=> Benzo[a]pyrene-9,10-oxide + NADP+ + H2O (R07079, EC 1.14.14.1, 1.14.14.-)
- Benzo[a]pyrene + NADPH + Oxygen + H+ <=> Benzo[a]pyrene-7,8-oxide + NADP+ + H2O (R07080, EC 1.14.14.1, 1.14.14.-)
- Benzo[a]pyrene + NADPH + Oxygen + H+ <=> Benzo[a]pyrene-4,5-oxide + NADP+ + H2O (R07081, EC 1.14.14.1, 1.14.14.-)
- Benzo[a]pyrene-7,8-oxide + H2O <=> Benzo[a]pyrene-7,8-dihydrodiol (R07082, EC 3.3.2.9)
- Benzo[a]pyrene-7,8-dihydrodiol + Glutathione <=> 7,8-Dihydro-7-hydroxy-8-S-glutathionyl-benzo[a]pyrene + H2O (R07084, EC 2.5.1.18)
- Benzo[a]pyrene-7,8-dihydrodiol + NADPH + Oxygen + H+ <=> Benzo[a]pyrene-7,8-dihydrodiol-9,10-oxide + NADP+ + H2O (R07085, EC 1.14.14.1, 1.14.14.-)
- 9-Hydroxybenzo[a]pyrene + NADPH + Oxygen + H+ <=> 9-Hydroxybenzo[a]pyrene-4,5-oxide + NADP+ + H2O (R07087, EC 1.14.14.1, 1.14.14.-)
- 1,1-Dichloroethylene + NADPH + Oxygen + H+ <=> 2,2-Dichloroacetaldehyde + NADP+ + H2O (R07088, EC 1.14.14.-)
- 1,1-Dichloroethylene + NADPH + Oxygen + H+ <=> 1,1-Dichloroethylene epoxide + NADP+ + H2O (R07089, EC 1.14.14.-)
- 1,1-Dichloroethylene + NADPH + Oxygen + H+ <=> Chloroacetyl chloride + NADP+ + H2O (R07090, EC 1.14.14.-)
- 2,2-Dichloroacetaldehyde + H2O <=> 2,2-Dichloro-1,1-ethanediol (R07095)
- Chloroacetyl chloride + H2O <=> Chloroacetic acid (R07096)
- 2-(S-Glutathionyl)acetyl chloride + H2O <=> 2-S-Glutathionyl acetate (R07097)
- Trichloroethene + NADPH + Oxygen + H+ <=> TCE epoxide + NADP+ + H2O (R07098, EC 1.14.13.25, 1.14.14.1)
- Trichloroethene + NADPH + Oxygen + H+ <=> Chloral + NADP+ + H2O (R07099, EC 1.14.14.1, 1.14.14.-)
- Chloral + H2O <=> Chloral hydrate (R07101)
- Chloral hydrate + NADH + H+ <=> Trichloroethanol + NAD+ + H2O (R07105, EC 1.1.1.1)
- Trichloroethanol + 2 NADPH + 2 Oxygen + 2 H+ <=> Trichloroacetate + 2 NADP+ + 3 H2O (R07107, EC 1.14.14.-)
- 14,15-EET + H2O <=> 14,15-DHET (R07108, EC 3.3.2.10)
- 11,12-EET + H2O <=> 11,12-DHET (R07109, EC 3.3.2.10)
- 8,9-EET + H2O <=> 8,9-DHET (R07110, EC 3.3.2.10)
- 5,6-EET + H2O <=> 5,6-DHET (R07111, EC 3.3.2.10)
- 1,2-Dibromoethane + NADPH + Oxygen + H+ <=> 2-Bromoacetaldehyde + NADP+ + H2O + Hydrobromic acid (R07112, EC 1.14.14.-)
- Glutathione episulfonium ion + H2O <=> S-(2-Hydroxyethyl)glutathione (R07117)
- 12(13)-EpOME + H2O <=> 12,13-DHOME (R07121, EC 3.3.2.-)
- 9(10)-EpOME + H2O <=> 9,10-DHOME (R07122, EC 3.3.2.-)
- 2-(S-Glutathionyl)acetyl glutathione + H2O <=> 2-S-Glutathionyl acetate + Glutathione (R07124)
- dTDP-galactose + 2 NADP+ + H2O <=> dTDP-D-galacturonate + 2 NADPH + 2 H+ (R07150, EC 1.1.1.186)
- Fluoroacetaldehyde + NAD+ + H2O <=> Fluoroacetate + NADH + H+ (R07156, EC 1.2.1.69)
- CO + H2O + 2 Oxidized ferredoxin <=> CO2 + 2 Reduced ferredoxin + 2 H+ (R07157, EC 1.2.7.4)
- Aldehyde + H2O + 2 Oxidized ferredoxin <=> Carboxylate + 2 Reduced ferredoxin + 2 H+ (R07158, EC 1.2.7.5)
- D-Glyceraldehyde 3-phosphate + H2O + 2 Oxidized ferredoxin <=> 3-Phospho-D-glycerate + 2 H+ + 2 Reduced ferredoxin (R07159, EC 1.2.7.6)
- L-Aspartate + H2O + NAD+ <=> Oxaloacetate + Ammonia + NADH + H+ (R07164, EC 1.4.1.21)
- L-Aspartate + H2O + NADP+ <=> Oxaloacetate + Ammonia + NADPH + H+ (R07165, EC 1.4.1.21)
- D-Amino acid + H2O + Acceptor <=> 2-Oxo acid + Ammonia + Reduced acceptor (R07166, EC 1.4.99.6)
- Taurine + H2O + Acceptor <=> Sulfoacetaldehyde + Ammonia + Reduced acceptor (R07167, EC 1.4.99.2)
- (R)-6-Hydroxynicotine + H2O + Oxygen <=> 6-Hydroxypseudooxynicotine + Hydrogen peroxide (R07170, EC 1.5.3.6)
- Violaxanthin + Ascorbate <=> Antheraxanthin + Dehydroascorbate + H2O (R07178, EC 1.23.5.1)
- Antheraxanthin + Ascorbate <=> Zeaxanthin + Dehydroascorbate + H2O (R07179, EC 1.23.5.1)
- N,N-Dihydroxy-L-tyrosine <=> (E)-4-Hydroxyphenylacetaldehyde oxime + CO2 + H2O (R07190, EC 1.14.14.36)
- 2,3,5,6-Tetrachlorophenol + NADPH + H+ + Oxygen <=> Tetrachlorohydroquinone + NADP+ + H2O (R07191, EC 1.14.13.50)
- Ketosteroid + NADPH + H+ + Oxygen <=> Steroid ester + NADP+ + H2O (R07192, EC 1.14.13.54)
- Ketosteroid + NADPH + H+ + Oxygen <=> Steroid lactone + NADP+ + H2O (R07193, EC 1.14.13.54)
- Propylene + NADH + H+ + Oxygen <=> 1,2-Epoxypropane + NAD+ + H2O (R07194, EC 1.14.13.69)
- Glyceocarpin + [Reduced NADPH---hemoprotein reductase] + Oxygen <=> (-)-Glyceollin II + [Oxidized NADPH---hemoprotein reductase] + 2 H2O (R07195, EC 1.14.14.135)
- Glyceocarpin + [Reduced NADPH---hemoprotein reductase] + Oxygen <=> Glyceollin III + [Oxidized NADPH---hemoprotein reductase] + 2 H2O (R07196, EC 1.14.14.135)
- 4-Glyceollidin + [Reduced NADPH---hemoprotein reductase] + Oxygen <=> (-)-Glyceollin I + [Oxidized NADPH---hemoprotein reductase] + 2 H2O (R07197, EC 1.14.14.135)
- Liquiritigenin + [Reduced NADPH---hemoprotein reductase] + Oxygen <=> Licodione + [Oxidized NADPH---hemoprotein reductase] + H2O (R07198, EC 1.14.14.162)
- Phenylacetone + NADPH + H+ + Oxygen <=> Benzyl acetate + NADP+ + H2O (R07201, EC 1.14.13.92)
- Abscisate + [Reduced NADPH---hemoprotein reductase] + Oxygen <=> 8'-Hydroxyabscisate + [Oxidized NADPH---hemoprotein reductase] + H2O (R07202, EC 1.14.14.137)
- Lithocholic acid + [Reduced NADPH---hemoprotein reductase] + Oxygen <=> Murideoxycholate + [Oxidized NADPH---hemoprotein reductase] + H2O (R07203, EC 1.14.14.138)
- 3alpha,7alpha-Dihydroxy-5beta-cholestane + [Reduced NADPH---hemoprotein reductase] + Oxygen <=> 3alpha,7alpha,12alpha-Trihydroxy-5beta-cholestane + [Oxidized NADPH---hemoprotein reductase] + H2O (R07204, EC 1.14.14.139)
- Taurochenodeoxycholate + [Reduced NADPH---hemoprotein reductase] + Oxygen <=> Taurohyocholate + [Oxidized NADPH---hemoprotein reductase] + H2O (R07205, EC 1.14.14.57)
- Lithocholic acid + [Reduced NADPH---hemoprotein reductase] + Oxygen <=> Hyodeoxycholate + [Oxidized NADPH---hemoprotein reductase] + H2O (R07206, EC 1.14.14.57)
- Cholesterol + [Reduced NADPH---hemoprotein reductase] + Oxygen <=> Cerebrosterol + [Oxidized NADPH---hemoprotein reductase] + H2O (R07207, EC 1.14.14.25)
- Cerebrosterol + [Reduced NADPH---hemoprotein reductase] + Oxygen <=> (24S)-Cholest-5-ene-3beta,7alpha,24-triol + [Oxidized NADPH---hemoprotein reductase] + H2O (R07208, EC 1.14.14.26)
- 25-Hydroxycholesterol + [Reduced NADPH---hemoprotein reductase] + Oxygen <=> Cholest-5-ene-3beta,7alpha,25-triol + [Oxidized NADPH---hemoprotein reductase] + H2O (R07209, EC 1.14.14.29)
- Alkanesulfonate + Reduced FMN + Oxygen <=> Aldehyde + FMN + Sulfite + H2O (R07210, EC 1.14.14.5)
- 1-Aminocyclopropane-1-carboxylate + Ascorbate + Oxygen <=> Ethylene + Cyanide ion + Dehydroascorbate + CO2 + 2 H2O (R07214, EC 1.14.17.4)
- Lathosterol + 2 Ferrocytochrome b5 + Oxygen + 2 H+ <=> 7-Dehydrocholesterol + 2 Ferricytochrome b5 + 2 H2O (R07215, EC 1.14.19.20)
- Tetradecanoyl-CoA + NADPH + H+ + Oxygen <=> (E)-11-Tetradecenoyl-CoA + NADP+ + 2 H2O (R07216)
- Tetradecanoyl-CoA + NADPH + H+ + Oxygen <=> (Z)-11-Tetradecenoyl-CoA + NADP+ + 2 H2O (R07217)
- Cholesterol + Reduced acceptor + Oxygen <=> 25-Hydroxycholesterol + Acceptor + H2O (R07218, EC 1.14.99.38)
- Deoxycholic acid + FAD + H2O <=> Cholic acid + FADH2 (R07220)
- 6-Hydroxynicotinate + H2O + Oxygen <=> 2,6-Dihydroxynicotinate + Hydrogen peroxide (R07221, EC 1.17.3.3)
- Phenylacetyl-CoA + H2O + 2 Quinone <=> Phenylglyoxylyl-CoA + 2 Hydroquinone (R07222, EC 1.17.5.1)
- Naringenin chalcone + Oxygen <=> Aureusidin + H2O (R07224, EC 1.21.3.6)
- 2 Eriodictyol chalcone + Oxygen <=> 2 Aureusidin + 2 H2O (R07225, EC 1.21.3.6)
- Acetyl phosphate + Ammonia + Thioredoxin disulfide + H2O <=> Glycine + Orthophosphate + Thioredoxin (R07226, EC 1.21.4.2)
- Acetyl phosphate + Methylamine + Thioredoxin disulfide + H2O <=> Sarcosine + Orthophosphate + Thioredoxin (R07227, EC 1.21.4.3)
- Acetyl phosphate + Trimethylamine + Thioredoxin disulfide + H2O <=> Betaine + Orthophosphate + Thioredoxin (R07228, EC 1.21.4.4)
- Selenite + H2O + Ferricytochrome c <=> Selenate + Ferrocytochrome c (R07229, EC 1.97.1.9)
- 3 Malonyl-CoA + N-Methylanthraniloyl-CoA <=> 4 CoA + 1,3-Dihydroxy-N-methylacridone + 3 CO2 + H2O (R07250, EC 2.3.1.159)
- 9 Malonyl-CoA + 11 NADPH + 10 H+ + S-Adenosyl-L-methionine + Acyl-carrier protein <=> Dihydromonacolin L-[acyl-carrier protein] + 9 CoA + 9 CO2 + 11 NADP+ + S-Adenosyl-L-homocysteine + 6 H2O (R07251, EC 2.3.1.161)
- Acetyl-CoA + 3 Malonyl-CoA + NADPH + H+ <=> 6-Methylsalicylate + 4 CoA + 3 CO2 + NADP+ + H2O (R07253, EC 2.3.1.165)
- 1,4-Dihydroxy-2-naphthoyl-CoA + H2O <=> 1,4-Dihydroxy-2-naphthoate + CoA (R07262, EC 3.1.2.28)
- 2-Succinylbenzoyl-CoA <=> 1,4-Dihydroxy-2-naphthoyl-CoA + H2O (R07263, EC 4.1.3.36)
- 5-Amino-6-(5'-phospho-D-ribitylamino)uracil + H2O <=> 5-Amino-6-(1-D-ribitylamino)uracil + Orthophosphate (R07280, EC 3.1.3.104)
- 1-Acyl-sn-glycero-3-phosphocholine + H2O <=> sn-Glycero-3-phosphocholine + Carboxylate (R07291, EC 3.1.1.5)
- Feruloyl-polysaccharide + H2O <=> Ferulate + Polysaccharide (R07292, EC 3.1.1.73)
- 1-Acylglycerol + H2O <=> Glycerol + Carboxylate (R07293, EC 3.1.1.79)
- Phenylglyoxylyl-CoA + H2O <=> alpha-Oxo-benzeneacetic acid + CoA (R07294, EC 3.1.2.25)
- Choloyl-CoA + H2O <=> Cholic acid + CoA (R07296, EC 3.1.2.27)
- 5'-Ribonucleotide + H2O <=> Ribonucleoside + Orthophosphate (R07297, EC 3.1.3.5, 3.1.3.31)
- sn-Glycerol 1-phosphate + H2O <=> Glycerol + Orthophosphate (R07298, EC 3.1.3.21)
- 1-Phosphatidyl-1D-myo-inositol 3,4-bisphosphate + H2O <=> 1-Phosphatidyl-1D-myo-inositol 3-phosphate + Orthophosphate (R07299, EC 3.1.3.66)
- N8-Acetylspermidine + H2O <=> Acetate + Spermidine (R07300, EC 3.5.1.48)
- N-(2-Phenylethyl)-acetamide + H2O <=> Phenethylamine + Acetate (R07301, EC 3.5.1.85)
- N-Benzylformamide + H2O <=> Formate + Benzylamine (R07303, EC 3.5.1.91)
- GTP + 3 H2O <=> 2-Amino-5-formylamino-6-(5-phospho-D-ribosylamino)pyrimidin-4(3H)-one + 2 Orthophosphate (R07306, EC 3.5.4.29)
- dCTP + 2 H2O <=> dUMP + Diphosphate + Ammonia (R07307, EC 3.5.4.30)
- (R)-2-Haloacid + H2O <=> (S)-2-Hydroxyacid + Halide (R07308, EC 3.8.1.10, 3.8.1.9)
- (S)-2-Haloacid + H2O <=> (S)-2-Hydroxyacid + Halide (R07309, EC 3.8.1.11)
- (R)-2-Haloacid + H2O <=> (R)-2-Hydroxyacid + Halide (R07310, EC 3.8.1.11)
- 2'-Hydroxybiphenyl-2-sulfinate + H2O <=> 2-Hydroxybiphenyl + Sulfite (R07311, EC 3.13.1.3)
- (3S)-3-Hydroxyacyl-CoA <=> (3E)-3-Enoyl-CoA + H2O (R07314, EC 4.2.1.17)
- 2,7,4'-Trihydroxyisoflavanone <=> Daidzein + H2O (R07317, EC 4.2.1.105)
- 7alpha,12alpha-Dihydroxy-3-oxochol-4-enoate <=> 12alpha-Hydroxy-3-oxochola-4,6-dienoate + H2O (R07318, EC 4.2.1.106)
- Squalene + H2O <=> Diplopterol (R07323, EC 4.2.1.129)
- Phenyl acetate + H2O <=> Phenol + Acetate (R07342, EC 3.1.1.2)
- myo-Inositol phosphate + H2O <=> myo-Inositol + Orthophosphate (R07343, EC 3.1.3.25)
- 6-(2-Amino-2-carboxyethyl)-7,8-dioxo-1,2,3,4,7,8-hexahydroquinoline-2,4-dicarboxylate + 3 Oxygen <=> PQQ + 2 Hydrogen peroxide + 2 H2O (R07353, EC 1.3.3.11)
- Glyceocarpin + [Reduced NADPH---hemoprotein reductase] + Oxygen <=> Glyceollin + [Oxidized NADPH---hemoprotein reductase] + 2 H2O (R07356, EC 1.14.14.135)
- 4-Glyceollidin + [Reduced NADPH---hemoprotein reductase] + Oxygen <=> Glyceollin + [Oxidized NADPH---hemoprotein reductase] + 2 H2O (R07357, EC 1.14.14.135)
- Prenyl-L-cysteine + Oxygen + H2O <=> Prenal + L-Cysteine + Hydrogen peroxide (R07360, EC 1.8.3.5)
- 4 Sulfur + 4 H2O + Oxygen <=> 2 Hydrogen sulfide + 2 Sulfite (R07365, EC 1.13.11.55)
- Leucocyanidin + 2-Oxoglutarate + Oxygen <=> cis-Dihydroquercetin + Succinate + CO2 + H2O (R07366, EC 1.14.20.4)
- Flavanone + 2-Oxoglutarate + Oxygen <=> Flavone + Succinate + CO2 + H2O (R07367, EC 1.14.20.5)
- Dihydroflavonol + 2-Oxoglutarate + Oxygen <=> Flavonol + Succinate + CO2 + H2O (R07368, EC 1.14.20.6)
- Flavanone + [Reduced NADPH---hemoprotein reductase] + Oxygen <=> 3'-Hydroxyflavanone + [Oxidized NADPH---hemoprotein reductase] + H2O (R07369, EC 1.14.14.81)
- 3'-Hydroxyflavanone + [Reduced NADPH---hemoprotein reductase] + Oxygen <=> 3',5'-Dihydroxyflavanone + [Oxidized NADPH---hemoprotein reductase] + H2O (R07370, EC 1.14.14.81)
- Isoflavone + [Reduced NADPH---hemoprotein reductase] + Oxygen <=> 2'-Hydroxyisoflavone + [Oxidized NADPH---hemoprotein reductase] + H2O (R07371, EC 1.14.14.90)
- Cholest-5-ene-3beta,26-diol + [Reduced NADPH---hemoprotein reductase] + Oxygen <=> 7alpha,27-Dihydroxycholesterol + [Oxidized NADPH---hemoprotein reductase] + H2O (R07372, EC 1.14.14.23, 1.14.14.29)
- Senecionine + NADPH + H+ + Oxygen <=> Senecionine N-oxide + NADP+ + H2O (R07373, EC 1.14.13.101)
- (25R)-3alpha,7alpha,12alpha-Trihydroxy-5beta-cholestan-26-oyl-CoA + H2O + Acceptor <=> (24R,25R)-3alpha,7alpha,12alpha,24-Tetrahydroxy-5beta-cholestanoyl-CoA + Reduced acceptor (R07374, EC 1.17.99.3)
- O-1-Alk-1-enyl-2-acyl-sn-glycero-3-phosphoethanolamine + H2O <=> 1-(1-Alkenyl)-sn-glycero-3-phosphoethanolamine + Carboxylate (R07379, EC 3.1.1.4)
- 1-(1-Alkenyl)-sn-glycero-3-phosphoethanolamine + H2O <=> 1-(1-Alkenyl)-sn-glycerol + Ethanolamine phosphate (R07380, EC 3.1.4.-)
- O-1-Alk-1-enyl-2-acyl-sn-glycero-3-phosphoethanolamine + H2O <=> 1-Alkenyl-2-acylglycerol + Ethanolamine phosphate (R07381, EC 3.1.4.3)
- 2-Acyl-1-(1-alkenyl)-sn-glycero-3-phosphate + H2O <=> 1-Alkenyl-2-acylglycerol + Orthophosphate (R07383, EC 3.1.3.-)
- O-1-Alk-1-enyl-2-acyl-sn-glycero-3-phosphoethanolamine + H2O <=> 2-Acyl-1-(1-alkenyl)-sn-glycero-3-phosphate + Ethanolamine (R07385, EC 3.1.4.4)
- 1-Radyl-2-acyl-sn-glycero-3-phosphocholine + H2O <=> 1-Organyl-2-lyso-sn-glycero-3-phosphocholine + Carboxylate (R07387, EC 3.1.1.4)
- 1-(1-Alkenyl)-sn-glycero-3-phosphoethanolamine + H2O <=> 1-(1-Alkenyl)-sn-glycero-3-phosphate + Ethanolamine (R07388, EC 3.1.4.39)
- S-Methyl-5-thio-D-ribulose 1-phosphate <=> 2,3-Diketo-5-methylthiopentyl-1-phosphate + H2O (R07392, EC 4.2.1.109)
- 2-Hydroxy-3-keto-5-methylthiopentenyl-1-phosphate + H2O <=> 1,2-Dihydroxy-5-(methylthio)pent-1-en-3-one + Orthophosphate (R07394, EC 3.1.3.77, 3.1.3.87)
- 2,3-Diketo-5-methylthiopentyl-1-phosphate + H2O <=> 1,2-Dihydroxy-5-(methylthio)pent-1-en-3-one + Orthophosphate (R07395, EC 3.1.3.77)
- 6-(alpha-D-Glucosaminyl)-1-phosphatidyl-1D-myo-inositol + H2O <=> 6-(alpha-D-Glucosaminyl)-1D-myo-inositol + Phosphatidate (R07398, EC 3.1.4.50)
- Acetyl-CoA + Pyruvate + H2O <=> (R)-2-Methylmalate + CoA (R07399, EC 2.3.3.21)
- Cephalosporin C + H2O + Oxygen <=> (7R)-7-(5-Carboxy-5-oxopentanoyl)aminocephalosporinate + Ammonia + Hydrogen peroxide (R07400, EC 1.4.3.3)
- (7R)-7-(5-Carboxy-5-oxopentanoyl)aminocephalosporinate + Hydrogen peroxide <=> (7R)-7-(4-Carboxybutanamido)cephalosporanate + CO2 + H2O (R07401)
- (7R)-7-(4-Carboxybutanamido)cephalosporanate + H2O <=> 7-Aminocephalosporanic acid + Glutarate (R07402, EC 3.5.1.93)
- Indole + [Reduced NADPH---hemoprotein reductase] + Oxygen <=> Indolin-2-one + [Oxidized NADPH---hemoprotein reductase] + H2O (R07403, EC 1.14.14.153)
- Choline + Oxygen + 2 Reduced ferredoxin + 2 H+ <=> Betaine aldehyde + 2 H2O + 2 Oxidized ferredoxin (R07409, EC 1.14.15.7)
- Heme + H2O + trans,trans-Farnesyl diphosphate <=> Heme O + Diphosphate (R07411, EC 2.5.1.141)
- Heme O + H2O + 2 Acceptor <=> Heme A + 2 Reduced acceptor (R07412, EC 1.17.99.9)
- Digalacturonate + H2O <=> 2 D-Galacturonate (R07413, EC 3.2.1.67)
- gamma-L-Glutamylputrescine + H2O + Oxygen <=> gamma-Glutamyl-gamma-aminobutyraldehyde + Ammonia + Hydrogen peroxide (R07415, EC 1.4.3.-)
- gamma-Glutamyl-gamma-aminobutyraldehyde + NAD+ + H2O <=> 4-(L-gamma-Glutamylamino)butanoate + NADH + H+ (R07417, EC 1.2.1.99, 1.2.1.-)
- gamma-Glutamyl-gamma-aminobutyraldehyde + NADP+ + H2O <=> 4-(L-gamma-Glutamylamino)butanoate + NADPH + H+ (R07418, EC 1.2.1.99)
- 4-(L-gamma-Glutamylamino)butanoate + H2O <=> 4-Aminobutanoate + L-Glutamate (R07419, EC 3.5.1.94)
- Indolin-2-one + [Reduced NADPH---hemoprotein reductase] + Oxygen <=> 3-Hydroxyindolin-2-one + [Oxidized NADPH---hemoprotein reductase] + H2O (R07421, EC 1.14.14.157)
- 3-Hydroxyindolin-2-one + [Reduced NADPH---hemoprotein reductase] + Oxygen <=> HBOA + [Oxidized NADPH---hemoprotein reductase] + H2O (R07422, EC 1.14.14.109)
- HBOA + [Reduced NADPH---hemoprotein reductase] + Oxygen <=> DIBOA + [Oxidized NADPH---hemoprotein reductase] + H2O (R07423, EC 1.14.14.110)
- 6-Oxocampestanol + Oxygen + NADPH <=> Cathasterone + NADP+ + H2O (R07430, EC 1.14.13.-)
- Cathasterone + Oxygen + Reduced acceptor <=> Teasterone + H2O + Acceptor (R07431, EC 1.14.-.-)
- Ferulate + NADPH + H+ + Oxygen <=> 5-Hydroxyferulic acid + NADP+ + H2O (R07440, EC 1.14.13.-)
- Sinapoyl aldehyde + NAD+ + H2O <=> Sinapate + NADH + H+ (R07441, EC 1.2.1.68)
- Sinapoyl aldehyde + NADP+ + H2O <=> Sinapate + NADPH + H+ (R07442, EC 1.2.1.68)
- Campesterol + Oxygen + [Reduced NADPH---hemoprotein reductase] <=> 22alpha-Hydroxy-campesterol + [Oxidized NADPH---hemoprotein reductase] + H2O (R07445, EC 1.14.14.178, 1.14.13.-)
- 22alpha-Hydroxy-campesterol + [Reduced NADPH---hemoprotein reductase] + Oxygen <=> (22S)-22-Hydroxycampest-4-en-3-one + [Oxidized NADPH---hemoprotein reductase] + 2 H2O (R07446, EC 1.14.19.79)
- 6-Deoxocathasterone + Oxygen <=> 6-Deoxoteasterone + H2O (R07448, EC 1.14.-.-)
- 6-Deoxocastasterone + Oxygen + [Reduced NADPH---hemoprotein reductase] <=> 6alpha-Hydroxycastasterone + H2O + [Oxidized NADPH---hemoprotein reductase] (R07450, EC 1.14.14.179, 1.14.-.-)
- 6alpha-Hydroxycastasterone + Oxygen + [Reduced NADPH---hemoprotein reductase] <=> Castasterone + 2 H2O + [Oxidized NADPH---hemoprotein reductase] (R07451, EC 1.14.14.179, 1.14.-.-)
- Campest-4-en-3-one + Oxygen + [Reduced NADPH---hemoprotein reductase] <=> (22S)-22-Hydroxycampest-4-en-3-one + [Oxidized NADPH---hemoprotein reductase] + H2O (R07452, EC 1.14.14.178, 1.14.13.-)
- 5alpha-Campestan-3-one + Oxygen + [Reduced NADPH---hemoprotein reductase] <=> 22alpha-Hydroxy-5alpha-campestan-3-one + [Oxidized NADPH---hemoprotein reductase] + H2O (R07453, EC 1.14.14.178, 1.14.13.-)
- Campestanol + Oxygen + [Reduced NADPH---hemoprotein reductase] <=> 6-Deoxocathasterone + [Oxidized NADPH---hemoprotein reductase] + H2O (R07454, EC 1.14.14.178, 1.14.13.-)
- 6-Deoxoteasterone + 2 Oxygen + 2 [Reduced NADPH---hemoprotein reductase] <=> Teasterone + 3 H2O + 2 [Oxidized NADPH---hemoprotein reductase] (R07455, EC 1.14.14.179)
- D-Glyceraldehyde 3-phosphate + D-Ribulose 5-phosphate + L-Glutamine <=> Pyridoxal phosphate + L-Glutamate + Orthophosphate + 3 H2O (R07456, EC 4.3.3.6)
- 3-Dehydro-6-deoxoteasterone + 2 Oxygen + 2 [Reduced NADPH---hemoprotein reductase] <=> 3-Dehydroteasterone + 3 H2O + 2 [Oxidized NADPH---hemoprotein reductase] (R07457, EC 1.14.14.179)
- 6-Deoxotyphasterol + 2 Oxygen + 2 [Reduced NADPH---hemoprotein reductase] <=> Typhasterol + 3 H2O + 2 [Oxidized NADPH---hemoprotein reductase] (R07458, EC 1.14.14.179)
- Campestanol + Oxygen + Reduced acceptor <=> 6alpha-Hydroxycampestanol + H2O + Acceptor (R07467)
- Typhasterol + NADPH + H+ + Oxygen <=> Castasterone + NADP+ + H2O (R07470, EC 1.14.-.-)
- Castasterone + [Reduced NADPH---hemoprotein reductase] + Oxygen <=> Brassinolide + [Oxidized NADPH---hemoprotein reductase] + 2 H2O (R07471, EC 1.14.14.180, 1.14.-.-)
- 6-Deoxotyphasterol + NADPH + H+ + Oxygen <=> 6-Deoxocastasterone + NADP+ + H2O (R07474, EC 1.14.-.-)
- Delta7-Avenasterol + 2 Ferrocytochrome b5 + Oxygen + 2 H+ <=> 5-Dehydroavenasterol + 2 Ferricytochrome b5 + 2 H2O (R07486, EC 1.14.19.20)
- beta-Sitosterol + NADPH + H+ + Oxygen <=> Stigmasterol + NADP+ + 2 H2O (R07489, EC 1.14.19.41)
- Episterol + 2 Ferrocytochrome b5 + Oxygen + 2 H+ <=> 5-Dehydroepisterol + 2 Ferricytochrome b5 + 2 H2O (R07491, EC 1.14.19.20)
- 5-Dehydroepisterol + NADPH + H+ + Oxygen <=> Ergosta-5,7,22,24(28)-tetraen-3beta-ol + NADP+ + 2 H2O (R07506, EC 1.14.19.41)
- 14-Demethyllanosterol + 6 Ferrocytochrome b5 + 3 Oxygen + 6 H+ <=> 4alpha-Methylzymosterol-4-carboxylate + 6 Ferricytochrome b5 + 4 H2O (R07509, EC 1.14.18.9)
- 17-O-Acetylajmaline + H2O <=> Ajmaline + Acetate (R07513, EC 3.1.1.80)
- 6-Hydroxypseudooxynicotine + Acceptor + H2O <=> 2,6-Dihydroxypseudooxynicotine + Reduced acceptor (R07514, EC 1.5.99.14)
- 2,6-Dihydroxypseudooxynicotine + H2O <=> 2,6-Dihydroxypyridine + 4-Methylaminobutyrate (R07515, EC 3.7.1.19)
- gamma-Carotene + H2O <=> 1'-Hydroxy-gamma-carotene (R07516, EC 4.2.1.131)
- Lycopene + Reduced acceptor + Oxygen <=> 3,4-Dehydrolycopene + Acceptor + H2O (R07518, EC 1.3.99.30)
- Lycopene + H2O <=> 1-Hydroxy-1,2-dihydrolycopene (R07519, EC 4.2.1.131)
- Anhydrorhodovibrin + H2O <=> Rhodovibrin (R07522, EC 4.2.1.131)
- Spirilloxanthin + 2 Oxygen + 4 Reduced ferredoxin + 4 H+ <=> 2-Ketospirilloxanthin + 3 H2O + 4 Oxidized ferredoxin (R07525, EC 1.14.15.9)
- 2-Ketospirilloxanthin + 2 Oxygen + 4 Reduced ferredoxin + 4 H+ <=> 2,2'-Diketospirilloxanthin + 3 H2O + 4 Oxidized ferredoxin (R07526, EC 1.14.15.9)
- 3,4-Dihydroanhydrorhodovibrin + H2O <=> 3',4'-Dihydrorhodovibrin (R07528, EC 4.2.1.131)
- alpha-Carotene + 2 Reduced ferredoxin + H+ + Oxygen <=> Zeinoxanthin + 2 Oxidized ferredoxin + H2O (R07530, EC 1.14.15.24, 1.14.-.-)
- Zeinoxanthin + [Reduced NADPH---hemoprotein reductase] + Oxygen <=> Lutein + [Oxidized NADPH---hemoprotein reductase] + H2O (R07531, EC 1.14.14.158)
- all-trans-Neurosporene + H2O <=> Chloroxanthin (R07532, EC 4.2.1.131)
- Spheroidene + H2O <=> Hydroxyspheroidene (R07536, EC 4.2.1.131)
